4-amino-2-methyl-5-diphosphomethylpyrimidine biosynthesis I

Organisms with evidence: Arabidopsis thaliana
Source: PlantCyc 17.0

Identifier: PWY-6890
Pathway class: 4-amino-2-methyl-5-diphosphomethylpyrimidine biosynthesis
Part of: superpathway of thiamine pyrophosphate biosynthesis III (eukaryotes)
Linked pathways: 4-amino-2-methyl-5-(diphosphooxymethyl)pyrimidine -> thiamine pyrophosphate biosynthesis IV (eukaryotes); 5-amino-1-(5-phospho-β-D-ribosyl)imidazole -> 5-Aminoimidazole Ribonucleotide Biosynthesis
Expected taxonomic range: Fungi; Viridiplantae; Alveolata; Archaea; Bacteria
References: PMID 20886485, 14973012, 15326535, 18953358

Summary:
General Background Thiamin diphosphate, also known as vitamin B1, is known to play a fundamental role in energy metabolism. It is an essential cofactor for a variety of enzymes such as transketolase, pyruvate dehydrogenase, pyruvate decarboxylase, and α-ketoglutarate dehydrogenase [PMID 15326535]. Its discovery followed from the original early research on the anti-beriberi factor found in rice bran. Beriberi, a neurological disease, was particularly prevalent in Asia, where the refining of rice resulted in the removal of the thiamin-containing husk. Thiamin is synthesized de novo by microorganisms, plants and some lower eukaryotes (e.g. Plasmodium), but not by higher eukaryotes, which must obtain it through their diet. Thiamin biosynthesis is composed of the separate formation of the pyrimidine and thiazole moieties, which are subsequently coupled to form thiamine phosphate (see for example thiamine diphosphate biosynthesis II (Bacillus)). About This Pathway This pathway describes the synthesis of the pyrimidine moiety of thiamin. Starting with 5-amino-1-(5-phospho-β-D-ribosyl)imidazole, an intermdiate in purine biosynthesis, two enzymatic steps, catalyzed by ThiC and ThiD, produce 4-amino-2-methyl-5-(diphosphomethyl)pyrimidine. The first reaction is one of the most complicated rearrangement reactions known. The ThiC enzyme belongs to the radical SAM family, all members of which utilize S-adenosyl-L-methionine (SAM) to generate an 5'-deoxyadenosyl radical that in turn serves as an oxidant for a wide variety of enzymatic reactions [PMID 18953358]. The first stage of catalysis is the reduction of SAM to produce L-methionine and a 5-deoxyadenosyl radical, which is generated at the active site. The radical reacts directly with the substrate to catalyze a complex rearrangement reaction that includes two iterative hydrogen atom abstractions (which necessitates the regeneration of the radical following the first abstraction). C1' and C3' of the substrate, which are not inorporated into the product, are converted to formate and carbon monoxide, respectively [PMID 20886485]. The second enzyme, ThiD, is a simple kinase. It is a bifunctional enzyme, and can also phosphorylate 4-amino-2-methyl-5-pyrimidinemethanol, as a part of a thiamin salvage pathway (see thiamine salvage II) [PMID 14973012].

Reaction steps:
1. S-adenosyl-L-methionine + 5-amino-1-(5-phospho-β-D-ribosyl)imidazole => 4-amino-2-methyl-5-(phosphooxymethyl)pyrimidine + 5'-deoxyadenosine + L-methionine + formate + carbon monoxide + 3 H+ (EC 4.1.99.17; PYRIMSYN1-RXN)
   enzyme: 4-amino-2-methyl-5-hydroxymethylpyrimidine phosphate synthase [Arabidopsis thaliana], encoded by ThiC (AT2G29630); located in chloroplast, chloroplast stroma. Note: HMP-P synthase catalyzes the first step in one branch of the thiamine (vitamin B1) biosynthesis pathway in Arabidopsis. Plants lacking this enzyme die prematurely without exogenous thiamine supplementation [PMID 18332905, 18048325]. ThiC, the homolog from E.coli has been shown to perform this "remarkable rearrangement reaction" in vitro [PMID 15326535]. Under these conditions, ThiC can catalyze the conversion of 5-amino-1-(5-phospho-β-D-ribosyl)imidazole (AIR) to 4-amino-2-methyl-5-pyrimidinemethanol (HMP), but it is believed to produce 4-amino-2-methyl-5-(phosphooxymethyl)pyrimidine during thiamine biosynthesis in E.coli [PMID 15326535]. Full enzyme activity requires NADH, NADPH, and S-adenosyl-L-methionine (SAM). Despite the requirement for SAM, all of the carbon and nitrogen atoms in HMP appear to arise from AIR based on isotopic labeling studies, and SAM does not serve as a methyl donor or as as 5' deoxyadenosyl radical source [PMID 15326535]. The ability of HMP-P synthase from Arabidopsis to complement a thiC E.coli mutant suggests that it has the same biochemical function [PMID 18332905], but its activity and co-factor requirements have not been experimentally tested. HMP-P synthase is an Fe-S cluster protein that localizes to the stroma of the chloroplast [PMID 18048325]. There is evidence that the transcript level for this enzyme is reduced in the presence of thiamine pyrophosphate (TPP) through the operation of a riboswitch present in the 3' UTR of the ThiC mRNA. Binding of TPP appears to alter the RNA folding pattern, change the 3' processing pattern, and reduce ThiC transcript stability [PMID 17993623]. This ThiC 3' UTR regulatory region seems to be conserved across a number of plant species [PMID 17993623].
2. 4-amino-2-methyl-5-(phosphooxymethyl)pyrimidine + ATP => 4-amino-2-methyl-5-(diphosphooxymethyl)pyrimidine + ADP (EC 2.7.4.7; PYRIMSYN3-RXN)
   enzyme: 4-amino-2-methyl-5-hydroxymethylpyrimidine phosphate kinase [Arabidopsis thaliana], encoded by TH1 (AT1G22940); located in chloroplast; evidence: PMID 17174261, 15326535, 9700068, 10382260, 16826377, 16666289, 17696876. Note: The TH1 gene encodes a multifunctional, chloroplast-localized protein capable of catalyzing several sequential steps in thiamine (vitamin B1) biosynthesis. First, it leads to the production of 4-amino-2-methyl-5-(diphosphooxymethyl)pyrimidine (HMP-PP) the pyrimidine heterocyclic subunit of thiamine. Then it catalyzes the condensation of HMP-PP and 4-methyl-5-(2-phosphooxyethyl)thiazole (HET-P) to form thiamine phosphate (TMP) [PMID 17174261, 16666289]. TH1 can also phosphorylate 4-amino-2-methyl-5-pyrimidinemethanol (HMP), to generate HMP-P, but the biological relevance of this reaction remains unknown because the THIC enzyme can produce HMP-P directly from the 5-amino-1-(5-phospho-β-D-ribosyl)imidazole (AIR) precursor. th1 mutants are thiamine auxotrophs that remain incapable of producing TMP even when supplied with exogenous HMP-PP or HET-P [PMID 16666289, 17174261]. Because vitamin B1 is a required cofactor for many enzymes involved in primary metabolism, TH1, a single copy enzyme, is essential for viability. TH1 in Arabidopsis and other plants differs from related biosynthetic enzymes in E.coli and yeast. Three different proteins provide the comparable kinase (PdxK, ThiD) and pyrophosphorylase (ThiE) activities in E.coli (rev. in ). Meanwhile, S. cerevisiae has a bifunctional enzyme, but, instead of combining an N-terminal HMP-P kinase and with a C-terminal TMPPase activity like TH1, the yeast enzyme (Thi6) brings together an N-terminal TMPPase activity with a C-terminal HET kinase activity (rev in ). TMPPase activity was first associated with a ~100 kD peak isolated purified from Arabidopsis extracts using gel filtration, but the predicted molecular weight of the TH1 monomer is ~56 kD. Studies on the Zea mays homolog thi3 suggest that it may exist as a dimer. Further experiments will be needed to determine whether TH1 is enzymatically active as a monomer or part of a complex.
   enzyme: 4-amino-2-methyl-5-hydroxymethylpyridine phosphate kinase [Zea mays], encoded by Zm00001d041829; evidence: PMID 17696876

Genes (3): ThiC, TH1, Zm00001d041829
